2-(pro-1-ynyl)-5-(5,6-dihydroxypenta-1,3-diynyl)thiophene
Mus musculus, Comparative Toxicogenomics Database, MeSH C552929

2-(pro-1-ynyl)-5-(5,6-dihydroxypenta-1,3-diynyl)thiophene results in increased expression of protein:
- Hmox1, Nfe2l2, Nqo1 (PMID 20800667)

2-(pro-1-ynyl)-5-(5,6-dihydroxypenta-1,3-diynyl)thiophene results in increased glutathionylation of protein:
- Keap1 (PMID 20800667)

2-(pro-1-ynyl)-5-(5,6-dihydroxypenta-1,3-diynyl)thiophene affects the localization of protein:
- Nfe2l2 (PMID 20800667)

Interactions in context:
- Glutathione inhibits the reaction [2-(pro-1-ynyl)-5-(5,6-dihydroxypenta-1,3-diynyl)thiophene results in increased glutathionylation of KEAP1 protein] (PMID 20800667)
- Glutathione inhibits the reaction [2-(pro-1-ynyl)-5-(5,6-dihydroxypenta-1,3-diynyl)thiophene results in increased expression of NFE2L2 protein] (PMID 20800667)
- Glutathione inhibits the reaction [2-(pro-1-ynyl)-5-(5,6-dihydroxypenta-1,3-diynyl)thiophene results in increased expression of NQO1 protein] (PMID 20800667)
